Ligand: MK-0159
Type: synthetic organic

Targets:
1. CD38 [Cd38] (inhibitor, inhibition; pIC50 8.5; mouse; PMID 35762533)
2. CD38 [CD38] (inhibitor, inhibition; pIC50 7.7; human; PMID 35762533)